Fructose and metabolic health: governed by hepatic glycogen status?
Fructose and metabolic health: governed by hepatic glycogen status?. Aaron Hengist, et al. J Physiol. 2019 Jul 15;597(14):3573-3585. PMC6767689, F3

The traffic light system demonstrates flux through a given pathway, where red (thickest lines in black and white version) represents high flux, orange (medium thickness lines in black and white version) represents medium flux, and green (thinnest lines in black and white version) represents low flux. A, low hepatic glycogen status enables ingested fructose to stimulate hepatic glycogen synthesis, allowing flux through lipogenic pathways to remain low. B, high hepatic glycogen status determines that ingested fructose is shunted away from glycogen synthesis and towards lipogenic pathways, which leads to greater VLDL export. G‐6‐P, glucose‐6‐phosphate; G‐1‐P, glucose‐1‐phosphate; UDP, uridine diphosphate glucose; F‐1‐P, fructose‐1‐phosphate; F‐6‐P, fructose‐6‐phosphate; F‐1,6‐P2, fructose‐1,6‐bisphosphate; Glyc‐3‐P, glyceraldehyde‐3‐phosphate; 1,3‐P2‐glycerate, 1,3‐bisphosphoglycerate; G‐3‐P, glycerol‐3‐phosphate; 3‐Pgly, 3‐phosphoglycerate; 2‐Pgly, 2‐phosphoglycerate; Acetyl‐CoA, acetyl coenzyme A; Malonyl‐CoA, malonyl coenzyme A; DHAP, dihydroxyacetone phosphate; VLDL, very‐low‐density lipoprotein.
